Caption: IL-24 activates PKA to induce apoptosis in breast cancer cells. A schematic of the molecular mechanisms underlying Ad.IL-24 induced apoptosis of cancer cells, involving PKA activation, ATF-4 phosphorylation, p38MAPK signaling, p53 phosphorylation, Fas apoptotic signaling, and the inhibition of translation initiation (red arrow indicates downregulation; green arrow indicates upregulation; black arrows indicate pathway activation, black dotted arrows indicate potential mechanism of action, black bar headed arrow indicates inhibition).
Paper: IL-24 Promotes Apoptosis through cAMP-Dependent PKA Pathways in Human Breast Cancer Cells. Leah Persaud, et al. Int J Mol Sci. 2018 Nov;19(11):3561. PMC6274865, Figure 6
Pathway figure: IL-24 activates PKA to induce apoptosis in breast cancer cells
